p-aminobenzoyl-glutamate transport protein (abgT, b1336, UniProt P46133); also called PABA-GLU transport protein

Organism: Escherichia coli K-12 MG1655
Specific function: Essential for aminobenzoyl-glutamate utilization. It catalyzes the concentration-dependent uptake of p-aminobenzoyl-glutamate (PABA-GLU) into the cell and allows accumulation of PABA-GLU to a concentration enabling AbgAB to catalyze cleavage into p-aminobenzoate and glutamate. It seems also to increase the sensitivity to low levels of aminobenzoyl-glutamate. May actually serve physiologically as a transporter for some other molecule, perhaps a dipeptide, and that it transports p-aminobenzoyl-glutamate as a secondary activity. The physiological role of abgABT should be clarified. Essential for aminobenzoyl-glutamate utilization. It catalyzes the concentration-dependent uptake of p-aminobenzoyl-glutamate (PABA-GLU) into the cell and allows accumulation of PABA-GLU to a concentration enabling AbgAB to catalyze cleavage into p-aminobenzoate and glutamate. It seems also to increase the sensitivity to low levels of aminobenzoyl-glutamate. May actually serve physiologically as a transporter for some other molecule, perhaps a dipeptide, and that it transports p-aminobenzoyl-glutamate as a secondary activity. The physiological role of abgABT should be clarified.

Metabolites
p-Aminobenzoyl glutamate

References
PMID 9097039, PMID 9278503, PMID 7567469, PMID 17307853, PMID 15919996, PMID 20190044, PMID 16738553, PMID 9829935, PMID 2825131